Text mining of the figure suggests these Homo sapiens genes: BCL2, MTOR, STAT3

Caption: Anticancer and analgesic activities of β‐caryophyllene (BCP) and β‐caryophyllene oxide (BCPO). BCP and BCPO induce apoptosis and suppress proliferation of cancer cells as well as reduce levels of tumor angiogenesis and metastasis markers. Molecular mechanisms of BCPO anticancer activities include activation of mitogen‐activated protein kinase (MAPK) pathway as well as inhibition of PI3K/AKT/mTOR/S6K1 and STAT3 signaling. Additionally, BCP(O) increase cellular accumulation of chemotherapeutic drugs, enhancing their anticancer effectiveness. In response to pain stimuli, BCP and BCPO reveal different mode of actions. BCP‐induced effect of analgesia is obtained with endocannabinoid system (ECS) involvement, while BCPO analgesic activity is ECS independent. BCP binds to peripheral cannabinoid receptor type 2 (CB 2) leading to β‐endorphin release from keratinocytes and activation of opioid receptors. In contrast, antipain effects of BCPO are possibly achieved by inhibition of central pain receptors. Additionally, both compounds inhibit the release of inflammatory mediators of pain.
Paper: β‐caryophyllene and β‐caryophyllene oxide—natural compounds of anticancer and analgesic properties. Klaudyna Fidyt, et al. Cancer Med. 2016 Oct;5(10):3007-3017. PMC5083753, F3
Pathway figure: Anticancer and analgesic activities of B‐caryophyllene (BCP) and B‐caryophyllene oxide (BCPO)
